AI1 (SGD:S000007261)
GO-CAM causal activity model. Organism: Saccharomyces cerevisiae S288C.

Annotated activities:
- AI1 has RNA-directed DNA polymerase activity [mutant phenotype: PMID 15925309]
- AI1 acts in homing of group II introns [direct assay: PMID 11687644]
- AI1 acts in RNA-templated DNA biosynthetic process [mutant phenotype: PMID 15925309]
- AI1 acts in mRNA processing [direct assay: PMID 11687644]
Other statements:
- AI1 (located in mitochondrion) [mutant phenotype: PMID 15925309]